N(delta)-hydroxy-N(omega)-hydroxy-N(omega)-methyl-L-arginine (cpd38399) in ModelSEED biochemistry

formula C7H16N4O4, charge 0; SMILES CNC(=NO)N(O)CCC[C@H]([NH3+])C(=O)[O-]; InChIKey IJGHVDBSMAKBBH-YFKPBYRVSA-N

Synonyms: N(delta),N(omega')-dihydroxy-N(omega)-methyl-L-arginine; Ndelta,-Nomega'-dihydroxy-Nomega-methyl-L-arginine

MetaCyc CPD-24771; ChEBI 143208

Formed in:
- NADH + O2 + N(delta)-hydroxy-N(omega)-methyl-L-arginine => H2O + NAD + N(delta)-hydroxy-N(omega)-hydroxy-N(omega)-methyl-L-arginine (rxn56655)
Consumed in:
- O2 + N(delta)-hydroxy-N(omega)-hydroxy-N(omega)-methyl-L-arginine => H2O + N(delta)-hydroxy-N(omega)-methyl-N(omega)-nitroso-L-citrulline (rxn56656)